Participants:
- a ganglioside Gal-GD1b (d18:1(4E)) [α-D-galactosyl-(1→3)-β-D-galactosyl-(1→3)-N-acetyl-β-D-galactosaminyl-(1→4)-[N-acetyl-α-neuraminosyl-(2→8)-N-acetyl-α-neuraminosyl-(2→3)]-β-D-galactosyl-(1→4)-β-D-glucosyl-(1↔1')-ceramide (d18:1(4E))(2−)]: CHEBI:141778; formula C73H121N4O44R, charge -2; SMILES *C(=O)N[C@@H](CO[C@@H]1O[C@H](CO)[C@@H](O[C@@H]2O[C@H](CO)[C@H](O[C@@H]3O[C@H](CO)[C@H](O)[C@H](O[C@@H]4O[C@H](CO)[C@H](O)[C@H](O[C@H]5O[C@H](CO)[C@H](O)[C@H](O)[C@H]5O)[C@H]4O)[C@H]3NC(C)=O)[C@H](O[C@]3(C(=O)[O-])C[C@H](O)[C@@H](NC(C)=O)[C@H]([C@H](O)[C@@H](CO)O[C@]4(C(=O)[O-])C[C@H](O)[C@@H](NC(C)=O)[C@H]([C@H](O)[C@H](O)CO)O4)O3)[C@H]2O)[C@H](O)[C@H]1O)[C@H](O)/C=C/CCCCCCCCCCCCC
- UDP-alpha-D-galactose [UDP-α-D-galactose(2−)]: CHEBI:66914; formula C15H22N2O17P2, charge -2; SMILES O=c1ccn([C@@H]2O[C@H](COP(=O)([O-])OP(=O)([O-])O[C@H]3O[C@H](CO)[C@H](O)[C@H](O)[C@H]3O)[C@@H](O)[C@H]2O)c(=O)[nH]1
- a ganglioside GalGal-GD1b (d18:1(4E)) [α-D-galactosyl-(1→3)-α-D-galactosyl-(1→3)-β-D-galactosyl-(1→3)-N-acetyl-β-D-galactosaminyl-(1→4)-[N-acetyl-α-neuraminosyl-(2→8)-N-acetyl-α-neuraminosyl-(2→3)]-β-D-galactosyl-(1→4)-β-D-glucosyl-(1↔1')-ceramide(d18:1(4E))(2−)]: CHEBI:141786; formula C79H131N4O49R, charge -2; SMILES *C(=O)N[C@@H](CO[C@@H]1O[C@H](CO)[C@@H](O[C@@H]2O[C@H](CO)[C@H](O[C@@H]3O[C@H](CO)[C@H](O)[C@H](O[C@@H]4O[C@H](CO)[C@H](O)[C@H](O[C@H]5O[C@H](CO)[C@H](O)[C@H](O[C@H]6O[C@H](CO)[C@H](O)[C@H](O)[C@H]6O)[C@H]5O)[C@H]4O)[C@H]3NC(C)=O)[C@H](O[C@]3(C(=O)[O-])C[C@H](O)[C@@H](NC(C)=O)[C@H]([C@H](O)[C@@H](CO)O[C@]4(C(=O)[O-])C[C@H](O)[C@@H](NC(C)=O)[C@H]([C@H](O)[C@H](O)CO)O4)O3)[C@H]2O)[C@H](O)[C@H]1O)[C@H](O)/C=C/CCCCCCCCCCCCC
- UDP [UDP(3−)]: CHEBI:58223; formula C9H11N2O12P2, charge -3; SMILES O=c1ccn([C@@H]2O[C@H](COP(=O)([O-])OP(=O)([O-])[O-])[C@@H](O)[C@H]2O)c(=O)[nH]1
- H(+) [hydron]: CHEBI:15378; formula H, charge 1; SMILES [H+]
Reaction SMILES (left to right): *C(=O)N[C@@H](CO[C@@H]1O[C@H](CO)[C@@H](O[C@@H]2O[C@H](CO)[C@H](O[C@@H]3O[C@H](CO)[C@H](O)[C@H](O[C@@H]4O[C@H](CO)[C@H](O)[C@H](O[C@H]5O[C@H](CO)[C@H](O)[C@H](O)[C@H]5O)[C@H]4O)[C@H]3NC(C)=O)[C@H](O[C@]3(C(=O)[O-])C[C@H](O)[C@@H](NC(C)=O)[C@]([H])([C@H](O)[C@@H](CO)O[C@]4(C(=O)[O-])C[C@H](O)[C@@H](NC(C)=O)[C@]([H])([C@H](O)[C@H](O)CO)O4)O3)[C@H]2O)[C@H](O)[C@H]1O)[C@H](O)/C=C/CCCCCCCCCCCCC.O=C1C=CN([C@@H]2O[C@H](COP(=O)([O-])OP(=O)([O-])O[C@H]3O[C@H](CO)[C@H](O)[C@H](O)[C@H]3O)[C@@H](O)[C@H]2O)C(=O)N1>>*C(=O)N[C@@H](CO[C@@H]1O[C@H](CO)[C@@H](O[C@@H]2O[C@H](CO)[C@H](O[C@@H]3O[C@H](CO)[C@H](O)[C@H](O[C@@H]4O[C@H](CO)[C@H](O)[C@H](O[C@H]5O[C@H](CO)[C@H](O)[C@H](O[C@H]6O[C@H](CO)[C@H](O)[C@H](O)[C@H]6O)[C@H]5O)[C@H]4O)[C@H]3NC(C)=O)[C@H](O[C@]3(C(=O)[O-])C[C@H](O)[C@@H](NC(C)=O)[C@]([H])([C@H](O)[C@@H](CO)O[C@]4(C(=O)[O-])C[C@H](O)[C@@H](NC(C)=O)[C@]([H])([C@H](O)[C@H](O)CO)O4)O3)[C@H]2O)[C@H](O)[C@H]1O)[C@H](O)/C=C/CCCCCCCCCCCCC.O=C1C=CN([C@@H]2O[C@H](COP(=O)([O-])OP(=O)([O-])[O-])[C@@H](O)[C@H]2O)C(=O)N1.[H+]
Status: preliminary, chemically balanced.

These participants make up RHEA:79751: a ganglioside Gal-GD1b (d18:1(4E)) + UDP-alpha-D-galactose = a ganglioside GalGal-GD1b (d18:1(4E)) + UDP + H(+)
Comment: child reaction of RHEA:79747, where the sphingoid base is represented by sphingosine (d18:1(4E)) which is the most prevalent sphingoid base in human
Specific form of: a ganglioside Gal-GD1b + UDP-alpha-D-galactose = a ganglioside GalGal-GD1b + UDP + H(+) (RHEA:79747)
